Chromosome-level genome of dragon fruit reveals whole-genome duplication and chromosomal co-localization of betacyanin biosynthetic genes
The chromosome-level genome of dragon fruit reveals whole-genome duplication and chromosomal co-localization of betacyanin biosynthetic genes. Jinfang Zheng, et al. Hortic Res. 2021;8:63. PMC7943767, F7

In (A), the enzyme subfamilies (larger font) and the H. undatus orthologous genes (smaller font) are shown. The up arrows show increased gene expressions from white pulp to red pulp development stages; the down arrows mean decreased expressions. The red arrows indicate significant expression changes (adjusted P value <0.05 and expression log2 (fold change) >1 or <−1), while black arrows do not. The colored genes are genes that are co-localized in Chr3 of H. undatus. In (B), the colors of genes and curved lines (depicting orthologous gene relationships) match the colors of genes in (A). The TPM (transcripts per kilobase million reads) values are also indicated for these co-localized genes on Chr3. The detailed expression values can be found in Supplementary Table
